# Biotin
KEGG drug group DG00131

Members:
* D00029  Biotin (JP18/USP/INN)  <JP>
* D07586  Biotin sodium salt

Comment:
* ATC code: A11HA05
